Reaction catalysed:
- L-cysteinyl-[myelin proteolipid protein] + hexadecanoyl-CoA = S-hexadecanoyl-L-cysteinyl-[myelin proteolipid protein] + CoA
Rhea reactions: L-cysteinyl-[myelin proteolipid protein] + hexadecanoyl-CoA = S-hexadecanoyl-L-cysteinyl-[myelin proteolipid protein] + CoA (RHEA:67388)

This is EC 2.3.1.100, [myelin-proteolipid] O-palmitoyltransferase.
Other names: acyl-protein synthase; myelin PLP acyltransferase
Class: Transferases (EC 2.-.-.-) > Acyltransferases (EC 2.3.-.-) > Transferring groups other than amino-acyl groups (EC 2.3.1.-)
Comments:
- The enzyme in brain transfers long-chain acyl residues to the endogenous myelin proteolipid.
